endonuclease VIII-like 3
KEGG ortholog K10569
Symbol: NEIL3
EC: 3.2.2.-, 4.2.99.18

Pathways
Base excision repair (map03410)

Functional classification
KEGG Orthology (KO) > Brite Hierarchies > Protein families: genetic information processing > DNA repair and recombination proteins
Enzymes > 4. Lyases > 4.2  Carbon-oxygen lyases > 4.2.99  Other carbon-oxygen lyases > 4.2.99.18  DNA-(apurinic or apyrimidinic site) lyase
DNA repair and recombination proteins > Eukaryotic type > SSBR (single strand breaks repair) > BER (base exicision repair) > DNA glycosylases

Genes in model organisms
Homo sapiens (human): NEIL3
Mus musculus (house mouse): Neil3
Arabidopsis thaliana (thale cress): AT5G13920
Rattus norvegicus (rat): Neil3
Danio rerio (zebrafish): neil3

Cross-references
GO: 0019104 0140078

References
Takao M et al. Human Nei-like protein NEIL3 has AP lyase activity specific for single-stranded DNA and confers oxidative stress resistance in Escherichia coli mutant. Genes Cells 14:261-70 (2009) doi:10.1111/j.1365-2443.2008.01271.x
Takao M et al. A back-up glycosylase in Nth1 knock-out mice is a functional Nei (endonuclease VIII) homologue. J Biol Chem 277:42205-13 (2002) doi:10.1074/jbc.M206884200
